NDUFAF5: pathway-derived functional interactions
Reactome functional interaction network. Organism: Homo sapiens.

- NDUFAF5 is acted on by [activation] DMAC1, DMAC2, NDUFAF8, PYURF.
- NDUFAF5 is functionally linked, without direction, to [same complex, shared input] ACAD9, COA1, ECSIT, MT-ND1, MT-ND2, MT-ND3, MT-ND4, MT-ND5, MT-ND6, NDUFA1, NDUFA10, NDUFA11, NDUFA12, NDUFA13, NDUFA2, NDUFA3, NDUFA5, NDUFA6, NDUFA7, NDUFA8, NDUFA9, NDUFAB1, NDUFAF1, NDUFAF2, NDUFAF3, NDUFAF4, NDUFAF6, NDUFAF7, NDUFB1, NDUFB10, NDUFB11, NDUFB2, NDUFB3, NDUFB4, NDUFB5, NDUFB6, NDUFB7, NDUFB8, NDUFB9, NDUFC1, NDUFC2, NDUFS1, NDUFS2, NDUFS3, NDUFS4, NDUFS5, NDUFS6, NDUFS7, NDUFS8, NDUFV1, NDUFV2, NDUFV3, TIMMDC1, TMEM126B, TMEM186.